Pathway figure: A, Proposed function of frataxin in normal mitochondria
Paper: Friedreich Ataxia: From GAA Triplet–Repeat Expansion to Frataxin Deficiency. Pragna I. Patel, et al. Am J Hum Genet. 2001 Jul;69(1):15-24. PMC1226030, F2
Text mining of the figure suggests these Homo sapiens genes: NFS1, ISCA2, ISCU

Caption: A, Proposed function of frataxin in normal mitochondria. B, Consequences of frataxin deficiency. Ferrochelatase catalyzes the final step of the heme biosynthetic pathway, which involves the insertion of Fe2+ into protoporphyrin IX (IX). This enzyme is localized to the matrix side of the inner mitochondrial membrane and is believed to be able to bind Fe2+ immediately after its reduction by the respiratory chain (Taketani et al. ). The initial step in the iron-sulfur (Fe/S) cluster biosynthetic pathway involves Fe2+ binding by the Isu1 and Isu2 proteins, which serve as scaffolds for cluster assembly (Muhlenhoff and Lill ). These proteins are localized to the mitochondrial matrix and may depend on frataxin for a sufficient supply of Fe2+. Both decreased biosynthesis and oxidative damage may contribute to Fe/S enzyme defects. ΔΨ = mitochondrial inner-membrane potential.
